Fatty Acid Elongation In Mitochondria (SMP0002368, PW002467)

Organism: Saccharomyces cerevisiae
Category: Metabolite Pathway / Metabolic

Summary
Cells typically contain large amounts of C18 and C20 fatty acids. Longer chain fatty acids are derived from either dietary sources or from elongation of C16-CoA or C18-CoA formed by the cytoplasmic fatty acid synthetase system. All of the fatty acids needed can be synthesized from palmitate (C16:0) except the essential polyunsaturated fatty acids such as linoleate and linolenate. To create longer, shorter, oxidized, reduced fatty acids, palmitic acid is subjected to enzymatic reactions by reductases, hydroxylases, elongases and mixed function oxidases. There are 3 major processes that modify palmitic acid: elongation, desaturation, and hydroxylation. Elongation of fatty acids may occur at endoplasmic reticulum where fatty acid molecules of length up to C24 may be produced. Mitochondrial elongation may result in fatty acids up to C16 in length. Fatty acid elongation in mitochondria is essentially the reverse of beta-oxidation for fatty acid oxidation. In particular, both pathways make use of acetyl-CoA acyltransferase, 3-hydroxyacyl-CoA dehydrogenase and enoyl-CoA hydratase. The final step of fatty acid elongation uses enoyl-CoA reductase (not part of the beta-oxidation pathway). The mitochondrial pathway is important for elongating fatty acids containing 14 or fewer carbon atoms. Fatty acids with aliphatic tails of less than six carbons are short-chain fatty acids (SCFA). Medium chains (MCFA) have a six to twelve carbon tail and large chains (LCFA) have a tail with greater than twelve carbons. Very long chain fatty acids (VLCFA) have a tail with greater than twenty-two carbons.

Proteins
Peroxisomal hydratase-dehydrogenase-epimerase (FOX2, Q02207); 3-hydroxyisobutyryl-CoA hydrolase, mitochondrial (EHD3, P28817); 3-ketoacyl-CoA thiolase, peroxisomal (POT1, P27796)

Metabolites
(2E)-Decenoyl-CoA; (2E)-Dodecenoyl-CoA; (2E)-Hexadecenoyl-CoA; (2E)-Hexenoyl-CoA; (2E)-Octenoyl-CoA; (2E)-Tetradecenoyl-CoA; 3-Hydroxydecanoyl-CoA; 3-Hydroxydodecanoyl-CoA; 3-Hydroxyhexadecanoyl-CoA; 3-Hydroxyhexanoyl-CoA; 3-Hydroxyoctanoyl-CoA; 3-Hydroxytetradecanoyl-CoA; 3-Oxodecanoyl-CoA; 3-Oxododecanoyl-CoA; 3-Oxohexadecanoyl-CoA; 3-Oxohexanoyl-CoA; 3-Oxooctanoyl-CoA; 3-Oxotetradecanoyl-CoA; Acetyl-CoA; Butyryl-CoA; Coenzyme A; Decanoyl-CoA; Hexanoyl-CoA; Hydrogen Ion; Lauroyl-CoA; NAD; NADH; NADP; NADPH; Octanoyl-CoA; Palmitic acid; Palmityl-CoA; Tetradecanoyl-CoA; Water

Steps
1. 3-Hydroxyhexadecanoyl-CoA <=> Water + (2E)-Hexadecenoyl-CoA; catalysed by Enoyl-CoA hydratase, mitochondrial (EHD3); EC 4.2.1.17; in Mitochondrion
2. NADPH + (2E)-Hexadecenoyl-CoA => Palmityl-CoA + NADP; catalysed by Trans-2-enoyl-CoA reductase, mitochondrial; EC 1.3.1.38; in Mitochondrion
3. Water + Palmityl-CoA => Coenzyme A + Palmitic acid; EC 3.1.2.22
4. NAD + 3-Hydroxyhexadecanoyl-CoA <=> 3-Oxohexadecanoyl-CoA + Hydrogen Ion + NADH; catalysed by Trifunctional enzyme, mitochondrial (POT1); in Mitochondrion
5. NAD + 3-Hydroxyhexanoyl-CoA <=> 3-Oxohexanoyl-CoA + Hydrogen Ion + NADH; catalysed by Trifunctional enzyme, mitochondrial (POT1), 3-hydroxyacyl-CoA dehydrogenase type-2 (FOX2); in Mitochondrion
6. Acetyl-CoA + Butyryl-CoA => 3-Oxohexanoyl-CoA + Coenzyme A; catalysed by Acetyl-CoA acyltransferase (POT1); EC 2.3.1.16; in Mitochondrion
7. 3-Hydroxyhexanoyl-CoA <=> Water + (2E)-Hexenoyl-CoA; catalysed by Enoyl-CoA hydratase, mitochondrial (EHD3); EC 4.2.1.17; in Mitochondrion
8. NADPH + (2E)-Hexenoyl-CoA => Hexanoyl-CoA + NADP; catalysed by Trans-2-enoyl-CoA reductase, mitochondrial; EC 1.3.1.38; in Mitochondrion
9. Hexanoyl-CoA + Acetyl-CoA <=> Coenzyme A + 3-Oxooctanoyl-CoA; catalysed by Acetyl-CoA acyltransferase (POT1); EC 2.3.1.16; in Mitochondrion
10. NAD + 3-Hydroxydodecanoyl-CoA <=> 3-Oxododecanoyl-CoA + Hydrogen Ion + NADH; catalysed by Trifunctional enzyme, mitochondrial (POT1); in Mitochondrion
11. 3-Hydroxydecanoyl-CoA <=> Water + (2E)-Decenoyl-CoA; catalysed by Enoyl-CoA hydratase, mitochondrial (EHD3); EC 4.2.1.17; in Mitochondrion
12. NADPH + (2E)-Decenoyl-CoA => Decanoyl-CoA + NADP; catalysed by Trans-2-enoyl-CoA reductase, mitochondrial; EC 1.3.1.38; in Mitochondrion
13. Decanoyl-CoA + Acetyl-CoA => 3-Oxododecanoyl-CoA + Coenzyme A; catalysed by Acetyl-CoA acyltransferase (POT1); EC 2.3.1.16; in Mitochondrion
14. NAD + 3-Hydroxydecanoyl-CoA <=> Hydrogen Ion + 3-Oxodecanoyl-CoA + NADH; catalysed by 3-hydroxyacyl-CoA dehydrogenase type-2 (FOX2), Trifunctional enzyme, mitochondrial (POT1); in Mitochondrion
15. 3-Hydroxyoctanoyl-CoA <=> Water + (2E)-Octenoyl-CoA; catalysed by Enoyl-CoA hydratase, mitochondrial (EHD3); EC 4.2.1.17; in Mitochondrion
16. NADPH + (2E)-Octenoyl-CoA => Octanoyl-CoA + NADP; catalysed by Trans-2-enoyl-CoA reductase, mitochondrial; EC 1.3.1.38; in Mitochondrion
17. Octanoyl-CoA + Acetyl-CoA <=> Coenzyme A + 3-Oxodecanoyl-CoA; catalysed by Acetyl-CoA acyltransferase (POT1); EC 2.3.1.16; in Mitochondrion
18. NAD + 3-Hydroxyoctanoyl-CoA <=> Hydrogen Ion + 3-Oxooctanoyl-CoA + NADH; catalysed by Trifunctional enzyme, mitochondrial (POT1), 3-hydroxyacyl-CoA dehydrogenase type-2 (FOX2); in Mitochondrion
19. 3-Hydroxytetradecanoyl-CoA <=> Water + (2E)-Tetradecenoyl-CoA; catalysed by Enoyl-CoA hydratase, mitochondrial (EHD3); EC 4.2.1.17; in Mitochondrion
20. NADPH + (2E)-Tetradecenoyl-CoA => Tetradecanoyl-CoA + NADP; catalysed by Trans-2-enoyl-CoA reductase, mitochondrial; EC 1.3.1.38; in Mitochondrion
21. Tetradecanoyl-CoA + Acetyl-CoA <=> 3-Oxohexadecanoyl-CoA + Coenzyme A; catalysed by Acetyl-CoA acyltransferase (POT1); EC 2.3.1.16; in Mitochondrion
22. NAD + 3-Hydroxytetradecanoyl-CoA <=> 3-Oxotetradecanoyl-CoA + Hydrogen Ion + NADH; catalysed by Trifunctional enzyme, mitochondrial (POT1); in Mitochondrion
23. 3-Hydroxydodecanoyl-CoA <=> (2E)-Dodecenoyl-CoA + Water; catalysed by Enoyl-CoA hydratase, mitochondrial (EHD3); EC 4.2.1.17; in Mitochondrion
24. (2E)-Dodecenoyl-CoA + NADPH => Lauroyl-CoA + NADP; catalysed by Trans-2-enoyl-CoA reductase, mitochondrial; EC 1.3.1.38; in Mitochondrion
25. Lauroyl-CoA + Acetyl-CoA => 3-Oxotetradecanoyl-CoA + Coenzyme A; catalysed by Acetyl-CoA acyltransferase (POT1); EC 2.3.1.16; in Mitochondrion

References
PMID 24102389, PMID 16950653, PMID 1715273, PMID 1872029, PMID 9169870